[nsP1 protein]-N(tele)-(N(7)-methylguanosine 5'-phospho)-L-histidine (cpd42611) in ModelSEED biochemistry

Formed in:
- 7-methyl-GTP + [nsP1 protein]-L-histidine <=> PPi + [nsP1 protein]-N(tele)-(N(7)-methylguanosine 5'-phospho)-L-histidine (rxn53766)
Consumed in:
- H+ + a 5'-end diphospho-(purine-ribonucleoside) in mRNA + [nsP1 protein]-N(tele)-(N(7)-methylguanosine 5'-phospho)-L-histidine <=> a 5'-end (N(7)-methyl 5'-triphosphoguanosine)-(purine-ribonucleoside) in mRNA + [nsP1 protein]-L-histidine (rxn53767)